PRKDC (protein kinase, DNA-activated, catalytic polypeptide)
Signalling relations curated in SPIKE. Organism: Homo sapiens.

Member of: DNA-PK (complex); PIKKs (family)
Upstream: CASP3 activates (+) PRKDC by protein degradation. Generated from PID catalysis pid_i_200489_activator_1 and reaction (pid_i_200489) [Song 2003, PMID 12867423] [Teraoka 1996, PMID 8804412]
Upstream: Ku heterodimer (Ku-70-ku-80) activates (+) PRKDC by physical interaction [Karlsson 2007, PMID 17963495]
Upstream: E2F4 activates (+) PRKDC by transcription regulation. CDTYPE:UNKNOWN_TRANSITION
CELLDESIGNER_TYPE: TRANSCRIPTIONGenerated from Curie catalysis cre1153 and reaction (re1153) [Calzone 2008, PMID 18319725]
Upstream: ATM activates (+) PRKDC by phosphorylation [Matsuoka 2007, PMID 17525332] [Chen 2007, PMID 17189255]
Upstream: PIDD1 activates (+) PRKDC by physical interaction [Shi 2009, PMID 19203584]
Upstream: XRCC5 activates (+) PRKDC by physical interaction [Branzei 2008, PMID 18285803]
Upstream: PPP5C inhibits (-) PRKDC by dephosphorylation [Wechsler 2004, PMID 14734805]
Upstream: DCLRE1C inhibits (-) the regulation of TP53 by PRKDC by mrna stability, acting on PRKDC [Zhang 2009, PMID 19398950]
Upstream: PRKDC activates (+) PRKDC by phosphorylation [Meek 2007, PMID 17353268]
Upstream: HINFP activates (+) PRKDC by transcription regulation [Medina 2007, PMID 17974976]
Upstream: ATR regulates (effect not stated) PRKDC by phosphorylation. Stokes et al (Comb Lab) [Stokes 2007, PMID 18077418] [Yajima 2006, PMID 16908529]
Upstream: ATR activates (+) PRKDC by phosphorylation [Yajima 2006, PMID 16908529] [Stokes 2007, PMID 18077418]
Upstream: PRKCD inhibits (-) PRKDC by phosphorylation [Lukosz 2009, PMID 19737086]
Upstream: CSNK2A1 inhibits (-) PRKDC by physical interaction [Olsen 2010, PMID 20711232]
Upstream: CSNK2A1 activates (+) PRKDC by physical interaction [Olsen 2010, PMID 20711232]
Upstream: MAPK8 regulates (effect not stated) PRKDC by transcription regulation [Fritz 2006, PMID 16319174]
Upstream: KAT5 activates (+) PRKDC by acetylation [Jiang 2006, PMID 16603769]
Downstream: PRKDC activates (+) CASP2 by phosphorylation [Shi 2009, PMID 19203584]
Downstream: PRKDC regulates (effect not stated) BBX by phosphorylation [Olsen 2010, PMID 20068231]
Downstream: PRKDC regulates (effect not stated) PCDH7 by phosphorylation [Olsen 2010, PMID 20068231]
Downstream: PRKDC regulates (effect not stated) MCM6 by phosphorylation [Olsen 2010, PMID 20068231]
Downstream: PRKDC regulates (effect not stated) DSP by mrna stability [Olsen 2010, PMID 20068231]
Downstream: PRKDC regulates (effect not stated) DHX8 by phosphorylation [Olsen 2010, PMID 20068231]
Downstream: PRKDC regulates (effect not stated) DMD by phosphorylation [Olsen 2010, PMID 20068231]
Downstream: PRKDC regulates (effect not stated) BRD8 by phosphorylation [Olsen 2010, PMID 20068231]
Downstream: PRKDC regulates (effect not stated) DCK by phosphorylation [Olsen 2010, PMID 20068231]
Downstream: PRKDC regulates (effect not stated) NCOA2 by phosphorylation [Olsen 2010, PMID 20068231]
Downstream: PRKDC regulates (effect not stated) SMARCA2 by phosphorylation [Olsen 2010, PMID 20068231]
Downstream: PRKDC regulates (effect not stated) POLR1G by phosphorylation [Olsen 2010, PMID 20068231]
Downstream: PRKDC regulates (effect not stated) RANBP2 by phosphorylation [Olsen 2010, PMID 20068231]
Downstream: PRKDC regulates (effect not stated) RAVER1 by phosphorylation [Olsen 2010, PMID 20068231]
Downstream: PRKDC regulates (effect not stated) SPAG5 by phosphorylation [Olsen 2010, PMID 20068231]
Downstream: PRKDC activates (+) TP53. Extracted automatically from Kegg XML filespath:hsa04110 [Zhang 2009, PMID 19398950]
Downstream: PRKDC inhibits (-) UPF1 by phosphorylation [M?ller 2007, PMID 18158334]
Downstream: PRKDC activates (+) TRIM28 by phosphorylation [Tomimatsu 2009, PMID 19444312]
Downstream: PRKDC activates (+) PRKDC by phosphorylation [Meek 2007, PMID 17353268]
Downstream: PRKDC regulates (effect not stated) HNRNPU by phosphorylation [Berglund 2009, PMID 19351595]
Downstream: PRKDC inhibits (-) H1 by phosphorylation, acting on H1-1 [Rosidi 2008, PMID 18250087]
Downstream: PRKDC inhibits (-) EIF2AK4 by phosphorylation [Powley 2009, PMID 19451221]
Downstream: PRKDC regulates (effect not stated) XRCC4 by phosphorylation [Matsumoto 2000, PMID 10922471]
Downstream: PRKDC activates (+) MAPK8 [Fritz 2006, PMID 16319174]
Downstream: PRKDC activates (+) HERC2 by phosphorylation [Bekker-Jensen 2010, PMID 20023648]
Downstream: PRKDC activates (+) VCP by phosphorylation [Livingstone 2005, PMID 16140914]
Downstream: PRKDC regulates (effect not stated) SMC1A by phosphorylation [Shrivastav 2008, PMID 18157161]
Downstream: PRKDC activates (+) ABL1 by phosphorylation [Kharbanda 1997, PMID 9109492] [Shrivastav 2008, PMID 18157161]
Downstream: PRKDC regulates (effect not stated) WRN by phosphorylation [Shrivastav 2008, PMID 18157161]
Downstream: PRKDC regulates (effect not stated) H2AX by phosphorylation [Shrivastav 2008, PMID 18157161]
Downstream: PRKDC regulates (effect not stated) RPA1 by phosphorylation [Shrivastav 2008, PMID 18157161]
Downstream: PRKDC inhibits (-) H1-2 by phosphorylation [Rosidi 2008, PMID 18250087]
Interacts with: TNFRSF1A (Y2H) [PMID 14743216, 17145710]; TNFRSF1B (Y2H) [PMID 14743216, 17145710]; TOP1 (Y2H) [PMID 17145710]; TP53 (IP) [PMID 16713569]; NFKB2 (Y2H) [PMID 14743216, 17145710]; HSP90AB1 (Y2H) [PMID 16263121, 17145710]; PIDD1 (IP) [PMID 19203584]; MAPK8 (IP) [PMID 16319174]; NFKB1 (IP) [PMID 14743216]; ATG101 (IP) [PMID 20562859]; CFTR (Y2H) [PMID 17145710]; YWHAB [PMID 15324660]; RIPK3 (Y2H) [PMID 14743216, 17145710]; XRCC5 [PMID 18285803]; YWHAG [PMID 15324660]; ZIC2 [PMID 18097573]; TTT [PMID 20810650]; PPP5C [PMID 14734805]; MKNK1 (Y2H) [PMID 20936779]; MAP2K4 (IP) [PMID 16319174]; TRADD (Y2H) [PMID 14743216, 17145710]; MAP3K3 (Y2H) [PMID 14743216, 17145710]; CCNT2 (IP) [PMID 21214942]; DBP [PMID 15140983]; RELA (Y2H) [PMID 14743216, 17145710]
Interacts with: RELB (Y2H) [PMID 14743216, 17145710]; KAT5 [PMID 16904321]; MPRIP [PMID 14743216]; TELO2 (IP) [PMID 18160036]; HOXB7 (IP) [PMID 17308091]; NFKBIE (Y2H) [PMID 14743216, 17145710]; AIRE (IP) [PMID 20085707]; CASP2 (IP) [PMID 19203584]; TTI1 (IP) [PMID 20427287, 20810650]; GRB2 (Y2H) [PMID 17145710]; ATG13 (IP) [PMID 20562859]; IKBKG (Y2H) [PMID 14743216, 17145710]